Class: enzyme

Ligands:
- SGC-CK1γ-1 (inhibitor, inhibition; pIC50 6.7; human; PMID 41587072)
- SGC-CK1γ-1 (inhibitor, inhibition; pIC50 8.1; human; PMID 41587072)
- compound 14 [PMID: 24900428] (inhibitor, inhibition, selective; pIC50 8.5; human; PMID 24900428)

Target: casein kinase 1 gamma 2
Family: Casein kinase 1 (CK1) family
Genes: human CSNK1G2; mouse Csnk1g2; rat Csnk1g2